Organism: Homo sapiens

Complexes listed under this subunit:
1. ProstaglandinF2a_byAKR1B1: [this subunit] x2 [CellPhoneDB, PDB; PDB:5ha7, PDB:1ef3, PDB:3q67, PDB:4xzh, PDB:3q65]

Subunit: AKR1B1